MazF-mt9 selectively enhances synthesis of enzymes and transporters for PDIM synthesis
Proteomics reveals coordinated stress adaptation by a MazF toxin to conserve carbon, sustain central metabolism, and preserve PDIM biosynthesis in Mycobacterium tuberculosis. Bruno L. Abbadi, et al. mSystems. 2026 Apr;11(4). PMC13098245, F5

MazF-mt9 selectively enhances synthesis of enzymes and transporters for PDIM synthesis. (A) Mtb PDIM and PGL gene cluster. Upregulated proteins (shades of red in the horizontal arrows) are colored to match the corresponding colors in the heatmap in panel B. Gray arrows represent proteins undetected by quantitative mass spectrometry. The genome coordinates indicating the 5′ and 3′ ends of the represented chromosomal segment (72,925 bp total) are shown. Genes depicted as arrows; sizes approximate and not to scale. (B) Heatmap showing the log2 fold change of AHA-labeled, newly synthesized proteins involved in PDIM and PGL biosynthesis upon MazF-mt9 expression. Proteins detected by quantitative mass spectrometry upregulated ≥2-fold (log2 fold change ≥ 1) with a q-value ≤0.05 were deemed statistically significant and are shown in bold. (C) PDIM and PGL biosynthesis pathway in Mtb (30). Upregulated statistically significant, newly synthesized proteins are indicated by red text. KS, ketoacylsynthase; AT, acyltransferase; DH, dehydratase; ER, enoylreductase. KR, ketoreductase; ACP, acyl-carrier protein. Created with ChemDraw 22.2.0 and BioRender.com
